Organism: Homo sapiens
EC: 1.14.17.-
General function: Involved in monooxygenase activity
Domains: Cu2_monooxygen (PF01082), DOMON (PF03351)

Associated metabolites
Copper

Gene Ontology
Function: cation binding; dopamine beta-monooxygenase activity; copper ion binding; oxidoreductase activity, acting on paired donors, with incorporation or reduction of molecular oxygen, reduced ascorbate as one donor, and incorporation of one atom of oxygen; monooxygenase activity; oxidoreductase activity; ion binding; transition metal ion binding; metal ion binding; catalytic activity; binding
Process: histidine catabolic process; histidine metabolic process; histidine family amino acid metabolic process; catecholamine metabolic process; cellular biogenic amine metabolic process; cellular amino acid derivative metabolic process; metabolic process; cellular process; cellular metabolic process; cellular amino acid metabolic process; cellular amino acid and derivative metabolic process; oxidation reduction

References
PMID 15489334, PMID 12853948, PMID 17642472

Protein: Putative DBH-like monooxygenase protein 2 (gene MOXD2, UniProt A6NHM9, HMDBP08253, locus 7q34)